A KEGG ortholog group

Pathways
* Nonribosomal peptide structures (map01054)

Functional classification
* KEGG Orthology (KO) > Brite Hierarchies > Protein families: metabolism > Polyketide biosynthesis proteins
* Polyketide biosynthesis proteins > Nonribosomal peptide synthetase (NRPS) > Linear NRPS > Fengycin family lipopeptide synthetase

Name of this ortholog: plipastatin/fengycin lipopeptide synthetase D
KEGG ortholog K15667
Symbol: ppsD, fenA

Genes in model organisms
* Bacillus subtilis subsp. subtilis 168: ppsD

References
* Tapi A et al. New approach for the detection of non-ribosomal peptide synthetase genes in Bacillus strains by polymerase chain reaction. Appl Microbiol Biotechnol 85:1521-31 (2010) doi:10.1007/s00253-009-2176-4
* Tsuge K et al. The genes degQ, pps, and lpa-8 (sfp) are responsible for conversion of Bacillus subtilis 168 to plipastatin production. Antimicrob Agents Chemother 43:2183-92 (1999) doi:10.1128/AAC.43.9.2183
* Wu CY et al. Nonribosomal synthesis of fengycin on an enzyme complex formed by fengycin synthetases. J Biol Chem 282:5608-16 (2007) doi:10.1074/jbc.M609726200
